Ligand: DAG1
Organism: Homo sapiens
Protein name: Dystroglycan 1

Receptors in cell-cell communication lists:
1. CELSR3 (Cadherin EGF LAG seven-pass G-type receptor 3): listed by CellPhoneDB v5, ConnectomeDB2025, OmniPath ligrecextra; adhesion-adhesion; inferred from the human pair; PMID 30758284
2. LAMA4 (Laminin subunit alpha-4): listed by Baccin 2019 (via LIANA), connectomeDB2020; most lists have ligand and receptor the other way round; ECM ligand; PMID 27614294
3. NRXN3 (Neurexin-3): listed by CellPhoneDB v5, ConnectomeDB2025; ligand-receptor; inferred from the human pair; PMID 29100073, 36997523
4. EFNB1 (Ephrin-B1): listed by Cellinker (via LIANA)
5. LAMA2 (Laminin subunit alpha-2): listed by Baccin 2019 (via LIANA); most lists have ligand and receptor the other way round
6. LAMB1 (Laminin subunit beta-1): listed by Baccin 2019 (via LIANA); most lists have ligand and receptor the other way round
7. LAMB2 (Laminin subunit beta-2): listed by Baccin 2019 (via LIANA); most lists have ligand and receptor the other way round
8. LAMC1 (Laminin subunit gamma-1): listed by Baccin 2019 (via LIANA); most lists have ligand and receptor the other way round
9. LAMC2 (Laminin subunit gamma-2): listed by Baccin 2019 (via LIANA); most lists have ligand and receptor the other way round
10. NRXN1 (Neurexin-1): listed by ConnectomeDB2025; most lists have ligand and receptor the other way round; inferred from the human pair; PMID 25157101
11. NRXN2 (Neurexin-2): listed by ConnectomeDB2025; most lists have ligand and receptor the other way round; inferred from the human pair; PMID 11470830
12. SARAF (Store-operated calcium entry-associated regulatory factor): listed by Cellinker (via LIANA)